Pathway figure: Role for Xanthurenic Acid in the Control of Brain Dopaminergic Activity
Paper: A Role for Xanthurenic Acid in the Control of Brain Dopaminergic Activity. Omar Taleb, et al. Int J Mol Sci. 2021 Jul;22(13):6974. PMC8268472, F1

Caption: Tryptophan as a precursor of serotonin, XA and tryptamine. Tryptophan is an essential amino acid the concentration of which is regulated by food intake and gut microbiota. Tryptophan and many of its metabolites are transported into the brain via regulated mechanisms and give rise to many active compounds in the CNS. The principal pathway is degradation through kynurenine and the synthesis of two related analogues, kynurenic and xanthurenic acid. These two compounds have opposite effects on dopamine disposal in the brain. In addition, tryptophan is the precursor of the serotonin neurotransmission pathway and of tryptamine, an indolamine compound which stimulate trace-amine receptors in the CNS, especially TAAR1. The three pathways of tryptophan degradation produce substances linked to psychosis and are involved in the modulation of dopaminergic activities in the brain. TH, tryptophan hydroxylase; AADC, aromatic amino-acid decarboxylase; IDO, indolamine dioxygenase; TDO, tryptophan dioxygenase; KATs, kynurenine aminotransferases; KMO, kynurenine monooxygenase.
